EC 3.2.1.1: alpha-amylase (BRENDA) (part 7 of 48)

Substrates and products (continued):
- amylose + H2O -> malto-oligosaccharides (78% activity compared to potato starch); Bacillus mojavensis, Bacillus mojavensis A21 [Hmidet 2010]
- amylose + H2O -> malto-oligosaccharides (amylose DP440 and amylose DP17); Hordeum vulgare [Juge 2006]
- amylose + H2O -> malto-oligosaccharides (preferred substrate); Heterorhabditis bacteriophora [Mohamed 2004]
- amylose + H2O -> malto-oligosaccharides (soluble substrate, hydrolysis of alpha-1,4-linkages); Homo sapiens, Sus scrofa, Bacillus licheniformis, Bacillus amyloliquefaciens, Aspergillus oryzae [Yoon 2005]
- amylose + H2O -> maltooligosaccharides (65% of activity with soluble starch); Bacillus sp. (in: Bacteria) [Hagihara 2001]
- amylose + H2O -> maltooligosaccharides (69% of activity with soluble starch); Lactobacillus amylovorus [Rodriguez Sanoja 2000]
- amylose + H2O -> maltooligosaccharides (73% of activity with potato starch); Thermomyces lanuginosus [Petrova 2000]
- amylose + H2O -> maltooligosaccharides (best substrate); Bifidobacterium longum [Lee 2016]
- amylose + H2O -> maltose + D-glucose (0.5% substrate solution, best substrate); Ruminococcus bromii, Ruminococcus bromii ATCC 27255 [Jung 2019]
- amylose + H2O -> maltose + maltotriose; Saitozyma flava [Wanderley 2004]
- amylose + H2O -> maltose + maltotriose (product: main products); Saitozyma flava [Wanderley 2004]
- amylose + H2O -> oligosaccharides (amylose DP17, preferred substrate of mutant enzyme T212Y); Hordeum vulgare [Bak-Jensen 2004]
- amylose DP17 + H2O -> ?; Hordeum vulgare [Juge 2006, Bak-Jensen 2004]
- amylose DP440 + H2O -> ?; Hordeum vulgare [Juge 2006, Bozonnet 2007]
- beta-cyclodextrin + H2O -> ?; Moesziomyces antarcticus, Fusicoccum sp., Fusicoccum sp. BCC4124, Hyphopichia burtonii, Hyphopichia burtonii 15-1, Saccharomycopsis fibuligera, Saccharomycopsis fibuligera KZ [De Mot 1987, Champreda 2007, Kato 2007, Hostinova 2010]
- beta-cyclodextrin + H2O -> ? (12% activity compared to starch); Trichoderma pseudokoningii [Abdulaal 2018]
- beta-cyclodextrin + H2O -> ? (3.7% relative activity compared to amylose as substrate, pH 8.0. 65°C); Halothermothrix orenii [Tan 2008]
- beta-cyclodextrin + H2O -> ? (insight into the action of alpha-amylase at the molecular level); Hordeum vulgare [Hachem 2006]
- beta-cyclodextrin + H2O -> ? (the activity with alpha-cyclodextrin is 48% of the activity with starch in the same conditions at 0.5% (w/v) substrate); Haloferax mediterranei [Perez-Pomares 2003]
- beta-cyclodextrin + H2O -> D-glucose + maltose (39.0% activity compared to amylose); Paenibacillus sp. SSG-1 [Xu 2018]
- beta-cyclodextrin + H2O -> maltooligosaccharides (27% of activity with potato starch); Thermomyces lanuginosus [Petrova 2000]
- beta-cyclodextrin + H2O -> panose + maltoheptaose (cyclomaltodextrinase activity); Pyrococcus furiosus [Yang 2004]
- beta-limit dextrin + H2O -> ?; Pisum sativum, Saccharomycopsis fibuligera [Beers 1990, Hostinova 2010]
- beta-limit dextrin + H2O -> fragments of beta-limit dextrin; Tulipa gesneriana [Ranwala 2000]
- beta-limit-dextrin + H2O -> D-glucose + maltose + maltotriose + maltodextrins (28% of the activity with amylose, hydrolysis of alpha-1,4-glucosidic linkages; product: small amount of longer maltodextrins, degradation process via malto-oligosaccharides); Thermotoga maritima, Thermotoga maritima MSB8 / DSM 3109 / ATCC 43589 [Ballschmiter 2006]
- cassava raw starch + H2O -> ?; Geobacillus sp. 4j [Jiang 2015]
- corn raw starch + H2O -> ?; Geobacillus sp. 4j [Jiang 2015]
- corn starch + H2O -> ?; Vibrio sp., Nocardiopsis sp. B2 [Homaei 2016]
- corn starch + H2O -> ? (60% activity compared to soluble starch); Aspergillus oryzae [Bhanja Dey 2015]
- corn starch + H2O -> ? (62% relative enzyme activity compared to reaction with soluble starch as substrate, pH 5.0, 50°C); Bacillus amyloliquefaciens [Gangadharan 2009]
- corn starch + H2O -> ? (boiled starch); Saccharomycopsis fibuligera [Hostinova 2010]
- corn starch + H2O -> maltohexaose + maltopentaose + maltotriose (64% activity compared to potato starch; product: major end-products of starch hydrolysis); Bacillus mojavensis [Hmidet 2010]
- corn starch + H2O -> maltose + maltotriose (103.2% activity compared to soluble starch); Thermomyces dupontii [Wang 2019]
- corn starch + H2O -> maltose + maltotriose + maltotetraose (1% starch solution); Geobacillus thermoleovorans, Bacillus acidicola, Geobacillus thermoleovorans NP-54, Geobacillus thermoleovorans MTCC 4220 [Parashar 2016]
- cycloamylose + H2O -> maltooligosaccharides; Bifidobacterium longum [Lee 2016]
- cyclodextrin + H2O -> ?; Moesziomyces antarcticus, Bacillus sp. (in: Bacteria), Aspergillus awamori [De Mot 1987, Hamilton 1999, Anindyawati 1998]
- cyclodextrin + H2O -> panose + maltoheptaose (cyclomaltodextrinase activity, hydrolysis of alpha-1,4-glucosidic linkages); Thermoactinomyces vulgaris [Mizuno 2004]
- cyclomaltohexaose + H2O -> ?; Pseudomonas sp., Pseudomonas sp. MS1 [Kato 1975]
- dextrin + H2O -> ?; Ruminobacter amylophilus, Ruminobacter amylophilus 70 [McWethy 1977]
- dextrin + H2O -> ? (activity is 60% compared to the activity with soluble starch); Halorubrum xinjiangense [Moshfegh 2013]
- dextrin + H2O -> ? (the enzyme exhibits higher activity toward soluble starch rather than amylose (55%), amylopectin (41%), dextrin (60%), and glycogen (29%)); Halorubrum xinjiangense [Moshfegh 2013]
- dextrin + H2O -> fragments of dextrin (7% of activity with starch); Lacticaseibacillus manihotivorans, Lacticaseibacillus manihotivorans LMG 18010 [Aguilar 2000]
- dextrin + H2O -> maltooligosaccharides (27% of activity with soluble starch); Bacillus sp. (in: Bacteria) [Hagihara 2001]
- dextrin + H2O -> maltooligosaccharides (catalyzes the hydrolysis of starch, dextrin, and alpha-cyclodextrin with similar efficiencies); Saccharolobus solfataricus, Saccharolobus solfataricus 2 [Haseltine 1996]
- gamma-cyclodextrin + H2O -> ?; Moesziomyces antarcticus, Fusicoccum sp., Fusicoccum sp. BCC4124, Hyphopichia burtonii, Saccharomycopsis fibuligera [De Mot 1987, Champreda 2007, Kato 2007, Hostinova 2010]
- gamma-cyclodextrin + H2O -> ? (2.6% relative activity compared to amylose as substrate, pH 8.0. 65°C); Halothermothrix orenii [Tan 2008]
- gamma-cyclodextrin + H2O -> ? (21% of the activity with soluble starch); Hyphopichia burtonii [Takeuchi 2006]
- gamma-cyclodextrin + H2O -> ? (39.1% activity compared to soluble starch); Thermomyces dupontii, Thermomyces dupontii L18 [Wang 2019]
- gamma-cyclodextrin + H2O -> ? (at 3.9% of the activity as compared to amylose); Ruminococcus bromii, Ruminococcus bromii ATCC 27255 [Jung 2019]
- gamma-cyclodextrin + H2O -> ? (cyclomaltodextrinase activity); Pyrococcus furiosus [Yang 2004]
- gamma-cyclodextrin + H2O -> ? (lower activity with isozyme AI-2, no activity with isozymes AI-1 and AII); Meretrix lusoria [Tsao 2004]
- gamma-cyclodextrin + H2O -> maltose + ?; Corallococcus sp. EGB [Zhou 2018]
- gelatinized soluble starch + H2O -> ? (best substrate); Geobacillus sp. 4j [Jiang 2015]
- gelatinized starch + H2O -> maltotetraose + maltopentaose + maltohexaose (isozyme RBLA prefers gelatinized starch); Bacillus subtilis [Mitsuiki 2005]
- glycogen + H2O -> ?; Moesziomyces antarcticus, Bacillus subtilis, Bacillus licheniformis, Bacillus licheniformis CUMC305, Hyphopichia burtonii, Tenebrio molitor, Bacillus sp. (in: Bacteria), Saitozyma flava [De Mot 1987, Hayashida 1988, Krishnan 1983, Moulin 1978, Buonocore 1976b, Igarashi 1998, Hamilton 1999, Galdino 2011]
- glycogen + H2O -> ? (104% of the activity with soluble starch); Halalkalibacterium halodurans, Halalkalibacterium halodurans 38C-2-1 [Murakami 2007]
- glycogen + H2O -> ? (16.7% relative activity compared to amylose as substrate, pH 8.0. 65°C); Halothermothrix orenii [Tan 2008]
- glycogen + H2O -> ? (22% of the activity with amylose); Haloarcula japonica [Onodera 2013]
- glycogen + H2O -> ? (3.6% of the activity with potato starch, AmyD); Aspergillus niger [van der Kaaij 2007]
- glycogen + H2O -> ? (32% of the activity with soluble starch); Alkalimonas amylolytica [Wang 2006]
- glycogen + H2O -> ? (35% activity compared to soluble starch); Aspergillus oryzae, Aspergillus oryzae IFO-30103 [Bhanja Dey 2015]
- glycogen + H2O -> ? (65% of the activity obtained with starch); Lysobacter brunescens [von Tigerstrom 1987]
- glycogen + H2O -> ? (68% of the activity with starch); Alicyclobacillus acidocaldarius, Alicyclobacillus acidocaldarius A-2 [Kanno 1986]
- glycogen + H2O -> ? (85% activity compared to starch); Trichoderma pseudokoningii [Abdulaal 2018]
- glycogen + H2O -> ? (86% of the activity with starch); Clostridium butyricum, Clostridium butyricum T-7 [Tanaka 1987]
- glycogen + H2O -> ? (activity is 29% compared to the activity with soluble starch); Halorubrum xinjiangense [Moshfegh 2013]
- glycogen + H2O -> ? (glycogen from rabbit or Ascaris suum, intestine and muscle alpha-amylase); Ascaris suum [Zoltowska 2001]
- glycogen + H2O -> ? (isozymes AI-1 and AI-2, and AII, good substrate); Meretrix lusoria [Tsao 2004]
- glycogen + H2O -> ? (liquefying enzyme. The main products of polysaccharide hydrolysis are G2 to G7. A small amount of G1 is formed after long hydrolysis periods. The enzyme A hydrolyzes long-chain oligosaccharides faster than shorter chain oligosaccharides); Pyrococcus furiosus [Dong 1997]
- glycogen + H2O -> ? (product: immediate products are maltohexaose and maltoheptaose); Bacillus amyloliquefaciens [Welker 1967]
- glycogen + H2O -> ? (product: maltotriose); Bacillus subtilis [Takasaki 1985]
- glycogen + H2O -> ? (the enzyme can degrade both alpha-1,4 and alpha-1,6-linkages of alpha-glucan); Sulfolobus acidocaldarius [Choi KH 2015]
- glycogen + H2O -> ? (the enzyme exhibits higher activity toward soluble starch rather than amylose (55%), amylopectin (41%), dextrin (60%), and glycogen (29%)); Halorubrum xinjiangense [Moshfegh 2013]
- glycogen + H2O -> ? (weak activity); Thermomyces lanuginosus [Jensen 1992]
- glycogen + H2O -> D-glucose + maltose (40.2% activity compared to amylose); Paenibacillus sp. SSG-1 [Xu 2018]
- glycogen + H2O -> fragments of glycogen (29% of activity with starch); Tulipa gesneriana [Ranwala 2000]
- glycogen + H2O -> fragments of glycogen (7% of activity with starch); Lacticaseibacillus manihotivorans, Lacticaseibacillus manihotivorans LMG 18010 [Aguilar 2000]
- glycogen + H2O -> malto-oligosaccharides; Mycothermus thermophilus [Aquino 2003b]
- glycogen + H2O -> malto-oligosaccharides (14% activity compared to starch); Bacillus sp. (in: Bacteria) [Asoodeh 2010]
- glycogen + H2O -> malto-oligosaccharides (substrate from oyster); Heterorhabditis bacteriophora [Mohamed 2004]
- glycogen + H2O -> maltooligosaccharides; Bifidobacterium longum [Lee 2016]
- glycogen + H2O -> maltooligosaccharides (69% of activity with soluble starch); Lactobacillus amylovorus [Rodriguez Sanoja 2000]
- glycogen + H2O -> maltooligosaccharides (from bovine muscle, 58% of activity with soluble starch); Bacillus sp. (in: Bacteria) [Hagihara 2001]
- glycogen + H2O -> maltose + ?; Mytilus galloprovincialis [Lombrana 2005]
- glycogen + H2O -> maltose + ? (49.5% of the activity with starch; product: main product); Pyrococcus woesei [Grzybowska 2004]
- glycogen + H2O -> maltose + maltotriose (product: main products); Saitozyma flava [Wanderley 2004]
- glycogen + H2O -> maltose + maltotriose (product: major products); Pyrococcus sp., Pyrococcus sp. KOD1 [Tachibana 1996]
- glycogen starch + H2O -> maltose + maltotriose; Saitozyma flava [Wanderley 2004]
- hydrolyzed starch + H2O -> maltose (0.5-2.0% soluble starch); Arthrobacter agilis, Arthrobacter agilis PAMC 27388 [Kim 2017]
- insoluble Blue Starch + H2O -> ? (pH 5.5, 37°C); Hordeum vulgare [Nielsen 2008]
- isomaltose + H2O -> ? (23% of the activity with soluble starch); Hyphopichia burtonii [Takeuchi 2006]
- isopanose + H2O -> ? (cyclomaltodextrinase activity, hydrolysis of alpha-1,6-glucosidic linkages); Thermoactinomyces vulgaris [Mizuno 2004]
- isopanose + H2O -> ? (product: at low substrate concentratins, 0.5%, equimolar maltose and glucose are produced, at high substrate concentrations, 4.0%, a small amount of isomaltoside + glucose + maltose is produced. The enzyme can hydrolyze alpha-1,6-glucosidic linkage as well as alpha-1,4-glucosidic linkage); Thermoactinomyces vulgaris [Sakano 1983]
- isopanose + H2O -> ? (product: glucose + maltose + isomaltose); Thermoactinomyces vulgaris [Sakano 1982]
- laminarin + H2O -> ? (lower activity with isozyme AI-1, low activity with isozymes AI-2 and AII); Meretrix lusoria [Tsao 2004]
- maize starch + H2O -> ?; uncultured bacterium [Peng 2018]
- malto-oligosaccharides + H2O -> maltose (hydrolysis of alpha-1,4-glucosidic linkages); Homo sapiens [Fisher 2006]
- maltodextran + H2O -> ?; Pyrococcus furiosus [Jorgensen 1997]
- maltodextran + H2O -> ? (no activity); Bacillus sp. (in: Bacteria) [Igarashi 1998]
- maltodextrin + H2O -> ?; Geobacillus stearothermophilus, Bacillus sp. (in: Bacteria), Bacillus sp. (in: Bacteria) KSM-1378 [Brumm 1988, Igarashi 1998, Ikawa 1998]
- maltodextrin + H2O -> ? (60% of the activity with amylose); Ruminobacter amylophilus [McWethy 1977]
- maltodextrin + H2O -> ? (white dextrin); Pyrococcus furiosus [Jorgensen 1997]
- maltodextrin + H2O -> malto-oligosaccharides (85% activity compared to starch); Bacillus sp. (in: Bacteria) [Asoodeh 2010]
- maltodextrin + H2O -> maltooligosaccharides; Hordeum vulgare [Oudjeriouat 2003]
- maltodextrin + H2O -> maltooligosaccharides (100% of activity with potato starch); Thermomyces lanuginosus [Petrova 2000]
- maltodextrin + H2O 87.6% activity compared to soluble starch; products: SH3; Exiguobacterium sp. [Emampour 2015]
- maltodextrin G5 + H2O -> maltodextrin G2 + maltodextrin G3; Lipomyces starkeyi [Kang 2004]
- maltodextrin G6 + H2O -> 2 maltodextrin G3; Lipomyces starkeyi [Kang 2004]
- maltodextrin G6 + H2O -> maltodextrin G2 + maltodextrin G4; Lipomyces starkeyi [Kang 2004]
- maltodextrin G7 + H2O -> maltodextrin G3 + maltodextrin G4; Lipomyces starkeyi [Kang 2004]
- maltoheptaose + 3 H2O -> 2 maltose + maltotriose (product: additional product: maltotetraose); uncultured organism [Vester 2015]
- maltoheptaose + H2O -> ?; Moesziomyces antarcticus, Pisum sativum, Pyrococcus furiosus, Bacillus sp. (in: Bacteria), Aspergillus awamori, Oryza sativa, Saccharomycopsis fibuligera, Saccharomycopsis fibuligera KZ [De Mot 1987, Beers 1990, Laderman 1993, Igarashi 1998, Anindyawati 1998, Terashima 1996a, Terashima 1996b, Hostinova 2010]
- maltoheptaose + H2O -> ? (95% activity compared to potato starch); Bacillus mojavensis, Bacillus mojavensis A21 [Hmidet 2010]
- maltoheptaose + H2O -> ? (product: maltotetraose + maltotriose); Homo sapiens, Struthio camelus [Rauscher 1984a, Oosthuizen 1994]
- maltoheptaose + H2O -> D-glucose + maltose + ?; Paenibacillus sp. SSG-1 [Xu 2018]
- maltoheptaose + H2O -> D-glucose + maltose + maltotriose; Fusicoccum sp. [Champreda 2007]
- maltoheptaose + H2O -> maltohexaose + maltopentaose + maltotetraose + maltotriose + maltose; Hordeum vulgare [Oudjeriouat 2003]
- maltoheptaose + H2O -> maltohexaose + maltopentaose + maltotetraose + maltotriose + maltose (43% of activity with potato starch); Thermomyces lanuginosus [Petrova 2000]
- maltoheptaose + H2O -> maltooligosaccharides; Bifidobacterium longum [Lee 2016]
- maltoheptaose + H2O -> maltose + ?; Corallococcus sp. EGB [Zhou 2018]
- maltoheptaose + H2O -> maltotriose + maltose + D-glucose (product: identified by thin-layer-chromatography); Hordeum vulgare [Yuk 2008]
- maltoheptaoside + H2O -> ? (all mutants possess the ability to hydrolyze heptasaccharide substrates and generate a similar product profile like the wild-type enzyme. The three mutants W203A, W284A, HSAmy-ar generate less products. They require higher enzyme concentration (600 nM vs. 60 nM for HSAmy and the other mutants) and more time (5 min vs. 2 min) 25°C, pH 6.9); Homo sapiens [Ragunath 2008]
- maltohexaitol + H2O -> maltotriose + maltotriitol; Mesocentrotus nudus [Nakatani 1996]
- maltohexaose + H2O -> ?; Fusidium sp., Fusidium sp. BX-1, Pisum sativum, Pyrococcus furiosus, Aspergillus awamori, Aspergillus awamori KT-11, Hyphopichia burtonii, Hyphopichia burtonii 15-1 [Ohno 1992, Beers 1990, Laderman 1993, Anindyawati 1998, Kato 2007]
- maltohexaose + H2O -> ? (58% of the activity with soluble starch); Hyphopichia burtonii [Takeuchi 2006]
- maltohexaose + H2O -> ? (product: glucose + maltopentaose); Bacillus sp. (in: Bacteria) [Igarashi 1998]

References:
[De Mot 1987] De Mot, R.; Verachtert, H. Purification and characterization of extracellular alpha-amylase and glucoamylase from the yeast Candida antarctica CBS 6678 (1987), Eur. J. Biochem., 164, 643-654.
[Ohno 1992] Ohno, N.; Ijuin, T.; Song, S.; Uchiyama, S.; Shinoyama, H.; Ando, A.; Fujii, T. Purification and Properties of Amylases Extracellularly Produced by an Imperfect Fungus, Fusidium sp. BX-1 in a Glycerol Medium. (1992), Biosci. Biotechnol. Biochem., 56, 465-471.
[Beers 1990] Beers, E.P.; Duke, S.H. Characterization of alpha-amylase from shoots and cotyledons of pea (Pisum sativum L.) seedlings (1990), Plant Physiol., 92, 1154-1163.
[Brumm 1988] Brumm, P.J.; Hebeda, R.E.; Teague, W.M. Purification and properties of a new, commercial, thermostable Bacillus stearothermophilus alpha-amylase (1988), Food Biotechnol., 2, 67-80.
[Hayashida 1988] Hayashida, S.; Teramoto, Y.; Inoue, T. Production and characterization of raw-potato-starch-digesting alpha-amylase from Bacillus subtilis 65 (1988), Appl. Environ. Microbiol., 54, 1516-1522.
[von Tigerstrom 1987] von Tigerstrom, R.G.; Stelmaschuk, S. Purification and partial characterization of an amylase from Lysobacter brunescens (1987), J. Gen. Microbiol., 133, 3437-3443.
[Tanaka 1987] Tanaka, T.; Ishimoto, E.; Shimomura, Y.; Taniguchi, M.; Oi, S. Purification and some properties of raw starch-binding amylase of Clostridium butyricum T-7 isolated from mesophilic methane sludge (1987), Agric. Biol. Chem., 51, 399-405.
[Kanno 1986] Kanno, M. A Bacillus acidocaldarius alpha-amylase that is highly stable to heat under acidic conditions (1986), Agric. Biol. Chem., 50, 23-31.
[Takasaki 1985] Takasaki, Y. An amylase producing maltotriose from Bacillus subtilis (1985), Agric. Biol. Chem., 49, 1091-1097.
[Rauscher 1984a] Rauscher, E. alpha-Amylase. UV-method with maltoheptaose (1984), Methods Enzym. Anal. , 3rd Ed. (Bergmeyer, H. U. , ed. ), 4, 152-157.
[Sakano 1983] Sakano, Y.; Fukushima, J.; Kobayashi, T. Hydrolysis of alpha-1,4- and alpha-1,6-glucosidic linkages in trisaccharides by the Thermoactinomyces vulgaris alpha-amylase (1983), Agric. Biol. Chem., 47, 2211-2216.
[Sakano 1982] Sakano, Y.; Hiraiwa, S.i.; Fukushima, J.; Kobayashi, T. Enzymatic properties and action pattern of Thermoactinomyces vulgaris alpha-amylase (1982), Agric. Biol. Chem., 46, 1121-1129.
[Krishnan 1983] Krishnan, T.; Chandra, A.K. Purification and characterization of alpha-amylase from Bacillus licheniformis CUMC305 (1983), Appl. Environ. Microbiol., 46, 430-437.
[Moulin 1978] Moulin, G.; Glazy, P. Etude de l'alpha amylase de la paroi de Pichia burtonii Boidin (1978), Z. Allg. Mikrobiol., 18, 269-274.
[McWethy 1977] McWethy, S.J.; Hartman, P.A. Purification and some properties of an extracellular alpha-amylase from Bacteroides amylophilus (1977), J. Bacteriol., 129, 1537-1544.
[Buonocore 1976b] Buonocore, V.; Poerio, E.; Silano, V.; Tomasi, M. Physical and catalytic properties of alpha-amylase from Tenebrio molitor L. larvae (1976), Biochem. J., 153, 621-625.
[Kato 1975] Kato, K.; Sugimoto, T.; Amemura, A.; Harada, T. A Pseudomonas intracellular amylase with high activity on maltodextrins and cyclodextrins (1975), Biochim. Biophys. Acta, 391, 96-108.
[Laderman 1993] Laderman, K.A.; Davis, B.R.; Krutzsch, H.C.; Lewis, M.S.; Griko, Y.V.; Privalov, P.L.; Anfinsen, C.B. The purification and characterization of an extremely thermostable alpha-amylase from the hyperthermophilic archaebacterium Pyrococcus furiosus (1993), J. Biol. Chem., 268, 24394-24401.
[Jorgensen 1997] Jorgensen, S.; Vorgias, C.E.; Antranikian G. Cloning, sequencing, characterization, and expression of an extracellular alpha-amylase from the hyperthermophilic archaeon Pyrococcus furiosus in Escherichia coli and Bacillus subtilis (1997), J. Biol. Chem., 272, 16335-16342.
[Igarashi 1998] Igarashi, K.; Hatada, Y.; Hagihara, H.; Saeki, K.; Takaiwa, M.; Uemura, T.; Ara, K.; Ozaki, K.; Kawai, S.; Kobayashi, T.; Ito, S. Enzymatic properties of a novel liquefying alpha-amylase from an alkaliphilic Bacillus isolate and entire nucleotide and amino acid sequences (1998), Appl. Environ. Microbiol., 64, 3282-3289.
[Welker 1967] Welker, N.E.; Campbell, L.L. Crystallization and properties of alpha-amylase from five strains of Bacillus amyloliquefaciens (1967), Biochemistry, 6, 3681-3689.
[Nakatani 1996] Nakatani, H.; Kobayashi, I. Enzymatic properties of alpha-amylase from sea urchin, Strongylocentrotus nudas (1996), Comp. Biochem. Physiol. B, 113, 383-386.
[Hamilton 1999] Hamilton, L.M.; Kelly, C.T.; Fogarty, W.M. Purification and properties of the raw strach-degrading alpha-amylase of Bacillus sp. IMD 434 (1999), Biotechnol. Lett., 21, 111-115.
[Anindyawati 1998] Anindyawati, T.; Melliawati, R.; Ito, K.; Iizuka, M.; Minamiura, N. Three Different Types of ?-Amylases from Aspergillus awamori KT-11: Their Purifications, Properties, and Specificities. (1998), Biosci. Biotechnol. Biochem., 62, 1351-1357.
[Ikawa 1998] Ikawa, K.; Araki, H.; Tsujino, Y.; Hayashi, Y.; Igarashi, K.; Hatada, Y.; Hagihara, H.; Ozawa, T.; Ozaki, K.; Kobayashi, T.; Ito, S. Hyperexpression of the gene for a Bacillus alpha-amylase in Bacillus subtilis cells: enzymatic properties and crystallization of the recombinant enzyme (1998), Biosci. Biotechnol. Biochem., 62, 1720-1725.
[Terashima 1996a] Terashima, M.; Kawai, M.; Kumagai, M.H.; Rodriguez, R.L.; Katoh, S. Characteristics of a chimeric enzyme engineered from two rice alpha-amylase isozymes (1996), Appl. Microbiol. Biotechnol., 45, 607-611.
[Jensen 1992] Jensen, B.; Olsen, J. Physicochemical properties of a purified alpha-amylase from the thermophilic fungus Thermomyces lanuginosus (1992), Enzyme Microb. Technol., 14, 112-116.
[Oosthuizen 1994] Oosthuizen, V.; Naude, R.J.; Oelofsen, W.; Muramoto, K.; Kamiya, H. Ostrich, pancreatic alpha-amylase: kinetic properties, amino terminal sequence and subsite structure (1994), Int. J. Biochem., 26, 1313-1321.
[Terashima 1996b] Terashima, M.; Katoh, S. Modification of alpha-amylase functions by protein engineering (1996), Ann. N. Y. Acad. Sci., 799, 65-69.
[Zoltowska 2001] Zoltowska, K. Purification and characterization of alpha-amylases from the intestine and muscle of Ascaris suum (Nematoda) (2001), Acta Biochim. Pol., 48, 763-774.
[Rodriguez Sanoja 2000] Rodriguez Sanoja, R.; Morlon-Guyot, J.; Jore, J.; Pintado, J.; Juge, N.; Guyot, J.P. Comparative characterization of complete and truncated forms of Lactobacillus amylovorus alpha-amylase and role of the C-terminal direct repeats in raw-starch binding (2000), Appl. Environ. Microbiol., 66, 3350-3356.
[Hagihara 2001] Hagihara, H.; Igarashi, K.; Hayashi, Y.; Endo, K.; Ikawa-Kitayama, K.; Ozaki, K.; Kawai, S.; Ito, S. Novel alpha-amylase that is highly resistant to chelating reagents and chemical oxidants from the alkaliphilic Bacillus isolate KSM-K38 (2001), Appl. Environ. Microbiol., 67, 1744-1750.
[Petrova 2000] Petrova, S.D.; Ilieva, S.Z.; Bakalova, N.G.; Atev, A.P.; Bhat, M.K.; Kolev, D.N. Production and characterization of extracellular alpha-amylases from the thermophilic fungus Thermomyces lanuginosus (wild and mutant strains) (2000), Biotechnol. Lett., 22, 1619-1624.
[Aguilar 2000] Aguilar, G.; Morlon-Guyot, J.; Trejo-Aguilar, B.; Guyot, J.P. Purification and characterization of an extracellular alpha-amylase produced by Lactobacillus manihotivorans LMG 18010, an amylolytic lactic acid bacterium (2000), Enzyme Microb. Technol., 27, 406-413.
[Oudjeriouat 2003] Oudjeriouat, N.; Moreau, Y.; Santimone, M.; Svensson, B.; Marchis-Mouren, G.; Desseaux, V. On the mechanism of alpha-amylase (2003), Eur. J. Biochem., 270, 3871-3879.
[Wanderley 2004] Wanderley, K.J.; Torres, F.A.; Moraes, L.M.; Ulhoa, C.J. Biochemical characterization of alpha-amylase from the yeast Cryptococcus flavus (2004), FEMS Microbiol. Lett., 231, 165-169.
[Ranwala 2000] Ranwala, A.P.; Miller, W.B. Purification and characterization of an endoamylase from tulip (Tulipa gesneriana) bulbs (2000), Physiol. Plant., 109, 388-395.
[Fisher 2006] Fisher, S.Z.; Govindasamy, L.; Tu, C.; Agbandje-McKenna, M.; Silverman, D.N.; Rajaniemi, H.J.; McKenna, R. Structure of human salivary alpha-amylase crystallized in a C-centered monoclinic space group (2006), Acta Crystallogr. Sect. F, 62, 88-93.
[Yang 2004] Yang, S.J.; Lee, H.S.; Park, C.S.; Kim, Y.R.; Moon, T.W.; Park, K.H. Enzymatic analysis of an amylolytic enzyme from the hyperthermophilic archaeon Pyrococcus furiosus reveals its novel catalytic properties as both an alpha-amylase and a cyclodextrin-hydrolyzing enzyme (2004), Appl. Environ. Microbiol., 70, 5988-5995.
[Ballschmiter 2006] Ballschmiter, M.; Fuetterer, O.; Liebl, W. Identification and characterization of a novel intracellular alkaline alpha-amylase from the hyperthermophilic bacterium Thermotoga maritima MSB8 (2006), Appl. Environ. Microbiol., 72, 2206-2211.
[Juge 2006] Juge, N.; Nohr, J.; Le Gal-Coeffet, M.F.; Kramhoft, B.; Furniss, C.S.; Planchot, V.; Archer, D.B.; Williamson, G.; Svensson, B. The activity of barley alpha-amylase on starch granules is enhanced by fusion of a starch binding domain from Aspergillus niger glucoamylase (2006), Biochim. Biophys. Acta, 1764, 275-284.
[Mohamed 2004] Mohamed, M.A. Purification and characterization of alpha-amylase from the infective juveniles of the nematode Heterorhabditis bacteriophora (2004), Comp. Biochem. Physiol. B, 139, 1-9.
[Lombrana 2005] Lombrana, M.; Suarez, P.; San Juan, F. Two forms of alpha-amylase in mantle tissue of Mytilus galloprovincialis: purification and molecular properties of form II (2005), Comp. Biochem. Physiol. B, 142, 56-66.
[Mitsuiki 2005] Mitsuiki, S.; Mukae, K.; Sakai, M.; Goto, M.; Hayashida, S.; Furukawa, K. Comparative characterization of raw starch hydrolyzing a-amylases from various Bacillus strains (2005), Enzyme Microb. Technol., 37, 410-416.
[Yoon 2005] Yoon, S.; Robyt, J.F. Activation and stabilization of 10 starch-degrading enzymes by Triton X-100, polyethylene glycols, and polyvinyl alcohols (2005), Enzyme Microb. Technol., 37, 556-562.
[Mizuno 2004] Mizuno, M.; Tonozuka, T.; Uechi, A.; Ohtaki, A.; Ichikawa, K.; Kamitori, S.; Nishikawa, A.; Sakano, Y. The crystal structure of Thermoactinomyces vulgaris R-47 alpha-amylase II (TVA II) complexed with transglycosylated product (2004), Eur. J. Biochem., 271, 2530-2538.
[Kang 2004] Kang, H.K.; Lee, J.H.; Kim, D.; Day, D.F.; Robyt, J.F.; Park, K.H.; Moon, T.W. Cloning and expression of Lipomyces starkeyi alpha-amylase in Escherichia coli and determination of some of its properties (2004), FEMS Microbiol. Lett., 233, 53-64.
[Tsao 2004] Tsao, C.; Hsu, Y.; Chao, L.; Jiang, S. Purification and characterization of three amylases from viscera of hard clam Meretrix lusoria (2004), Fish. Sci., 70, 174-182.
[Bak-Jensen 2004] Bak-Jensen, K.S.; Andre, G.; Gottschalk, T.E.; Paes, G.; Tran, V.; Svensson, B. Tyrosine 105 and threonine 212 at outermost substrate binding subsites -6 and +4 control substrate specificity, oligosaccharide cleavage patterns, and multiple binding modes of barley alpha-amylase 1 (2004), J. Biol. Chem., 279, 10093-10102.
[Grzybowska 2004] Grzybowska, B.; Szweda, P.; Synowiecki, J. Cloning of the thermostable alpha-amylase gene from Pyrococcus woesei in Escherichia coli: isolation and some properties of the enzyme (2004), Mol. Biotechnol., 26, 101-110.
[Takeuchi 2006] Takeuchi, A.; Shimizu-Ibuka, A.; Nishiyama, Y.; Mura, K.; Okada, S.; Tokue, C.; Arai, S. Purification and characterization of an alpha-amylase of Pichia burtonii isolated from the traditional starter "murcha" in Nepal (2006), Biosci. Biotechnol. Biochem., 70, 3019-3024.
[Champreda 2007] Champreda, V.; Kanokratana, P.; Sriprang, R.; Tanapongpipat, S.; Eurwilaichitr, L. Purification, biochemical characterization, and gene cloning of a new extracellular thermotolerant and glucose tolerant maltooligosaccharide-forming alpha-amylase from an endophytic ascomycete Fusicoccum sp. BCC4124 (2007), Biosci. Biotechnol. Biochem., 71, 2010-2020.
[Murakami 2007] Murakami, S.; Nishimoto, H.; Toyama, Y.; Shimamoto, E.; Takenaka, S.; Kaulpiboon, J.; Prousoontorn, M.; Limpaseni, T.; Pongsawasdi, P.; Aoki, K. Purification and characterization of two alkaline, thermotolerant alpha-amylases from Bacillus halodurans 38C-2-1 and expression of the cloned gene in Escherichia coli (2007), Biosci. Biotechnol. Biochem., 71, 2393-2401.
[Kato 2007] Kato, S.; Shimizu-Ibuka, A.; Mura, K.; Takeuchi, A.; Tokue, C.; Arai, S. Molecular cloning and characterization of an alpha-amylase from Pichia burtonii 15-1 (2007), Biosci. Biotechnol. Biochem., 71, 3007-3013.
[Wang 2006] Wang, N.; Zhang, Y.; Wang, Q.; Liu, J.; Wang, H.; Xue, Y.; Ma, Y. Gene cloning and characterization of a novel alpha-amylase from alkaliphilic Alkalimonas amylolytica (2006), Biotechnol. J., 1, 1258-1265.
[Bozonnet 2007] Bozonnet, S.; Jensen, M.T.; Nielsen, M.M.; Aghajari, N.; Jensen, M.H.; Kramhoft, B.; Willemoes, M.; Tranier, S.; Haser, R.; Svensson, B. The pair of sugar tongs site on the non-catalytic domain C of barley alpha-amylase participates in substrate binding and activity (2007), FEBS J., 274, 5055-5067.
[Hachem 2006] Hachem, M.A.; Bozonnet, S.; Willemoes, M.; Bonsager, B.C.; Nielsen, M.M.; Fukuda, K.; Kramhoft, B.; Maeda, K.; Sigurskjold, B.W.; Hagglund, P.; Finnie, C.; Mori, H.; Robert, X.; Jensen, M.H.; Tranier, S.; Aghajari, N.; Haser, R.; Svensoon, B. Interactions between barley alpha-amylases, substrates, inhibitors and regulatory proteins (2006), J. Appl. Glycosci., 53, 163-169.
[van der Kaaij 2007] van der Kaaij, R.M.; Janecek, S.; van der Maarel, M.J.; Dijkhuizen, L. Phylogenetic and biochemical characterization of a novel cluster of intracellular fungal alpha-amylase enzymes (2007), Microbiology, 153, 4003-4015.
[Gangadharan 2009] Gangadharan, D.; Nampoothiri, K.M.; Sivaramakrishnan, S.; Pandey, A. Biochemical characterization of raw-starch-digesting alpha amylase purified from Bacillus amyloliquefaciens (2009), Appl. Biochem. Biotechnol., 158, 653-662.
[Nielsen 2008] Nielsen, M.M.; Seo, E.S.; Bozonnet, S.; Aghajari, N.; Robert, X.; Haser, R.; Svensson, B. Multi-site substrate binding and interplay in barley alpha-amylase 1 (2008), FEBS Lett., 582, 2567-2571.
[Yuk 2008] Yuk, J.B.; Choi, S.H.; Lee, T.H.; Jang, M.U.; Park, J.M.; Yi, A.R.; Svensson, B.; Kim, T.J. Effects of calcium ion concentration on starch hydrolysis of barley alpha-amylase isozymes (2008), J. Microbiol. Biotechnol., 18, 730-734.
[Tan 2008] Tan, T.C.; Mijts, B.N.; Swaminathan, K.; Patel, B.K.; Divne, C. Crystal structure of the polyextremophilic alpha-amylase AmyB from Halothermothrix orenii: details of a productive enzyme-substrate complex and an N-domain with a role in binding raw starch (2008), J. Mol. Biol., 378, 852-870.
[Ragunath 2008] Ragunath, C.; Manuel, S.G.; Venkataraman, V.; Sait, H.B.; Kasinathan, C.; Ramasubbu, N. Probing the role of aromatic residues at the secondary saccharide-binding sites of human salivary alpha-amylase in substrate hydrolysis and bacterial binding (2008), J. Mol. Biol., 384, 1232-1248.
[Hmidet 2010] Hmidet, N.; Maalej, H.; Haddar, A.; Nasri, M. A Novel alpha-amylase from Bacillus mojavensis A21: Purification and biochemical characterization (2010), Appl. Biochem. Biotechnol., 162, 1018-1030.
[Asoodeh 2010] Asoodeh, A.; Chamani, J.; Lagzian, M. A novel thermostable, acidophilic alpha-amylase from a new thermophilic Bacillus sp. Ferdowsicous isolated from Ferdows hot mineral spring in Iran: Purification and biochemical characterization (2010), Int. J. Biol. Macromol., 46, 289-297.
[Galdino 2011] Galdino, A.S.; Silva, R.N.; Lottermann, M.T.; Alvares, A.C.; de Moraes, L.M.; Torres, F.A.; de Freitas, S.M.; Ulhoa, C.J. Biochemical and structural characterization of Amy1: an alpha-amylase from Cryptococcus flavus expressed in Saccharomyces cerevisiae (2011), Enzyme Res., 2011, 157294.
[Hostinova 2010] Hostinova, E.; Janecek, S.; Gasperik, J. Gene sequence, bioinformatics and enzymatic characterization of alpha-amylase from Saccharomycopsis fibuligera KZ (2010), Protein J., 29, 355-364.
[Dong 1997] Dong, G.; Vieille, C.; Savchenko, A.; Zeikus, J. Cloning, sequencing, and expression of the gene encoding extracellular alpha-amylase from Pyrococcus furiosus and biochemical characterization of the recombinant enzyme (1997), Appl. Environ. Microbiol., 63, 3569-3576.
[Tachibana 1996] Tachibana, Y.; Mendez Leclerre, M.; Fujiwara, S.; Takagi, M.; Imanaka, T. Cloning and expression of the alpha-amylase gene from the hyperthermophilic archaeon Pyrococcus sp. KOD 1, and characterization of the enzyme (1996), J. Ferment. Bioeng., 82, 224-232.
[Haseltine 1996] Haseltine, C.; Rolfsmeier, M.; Blum, P. The glucose effect and regulation of alpha-amylase synthesis in the hyperthermophilic archaeon Sulfolobus solfataricus (1996), J. Bacteriol., 178, 945-950.
[Onodera 2013] Onodera, M.; Yatsunami, R.; Tsukimura, W.; Fukui, T.; Nakasone, K.; Takashina, T.; Nakamura, S. Gene analysis, expression, and characterization of an intracellular alpha-amylase from the extremely halophilic archaeon Haloarcula japonica (2013), Biosci. Biotechnol. Biochem., 77, 281-288.
[Moshfegh 2013] Moshfegh, M.; Shahverdi, A.R.; Zarrini, G.; Faramarzi, M.A. Biochemical characterization of an extracellular polyextremophilic alpha-amylase from the halophilic archaeon Halorubrum xinjiangense (2013), Extremophiles, 17, 677-687.
[Perez-Pomares 2003] Perez-Pomares, F.; Bautista, V.; Ferrer, J.; Pire, C.; Marhuenda-Egea, F.C.; Bonete, M.J. alpha-Amylase activity from the halophilic archaeon Haloferax mediterranei (2003), Extremophiles, 7, 299-306.
[Vester 2015] Vester, J.; Glaring, M.; Stougaard, P. An exceptionally cold-adapted alpha-amylase from a metagenomic library of a cold and alkaline environment (2015), Appl. Microbiol. Biotechnol., 99, 717-727.
[Choi KH 2015] Choi KH, Cha J. Membrane-bound amylopullulanase is essential for starch metabolism of Sulfolobus acidocaldarius DSM639 (2015), Extremophiles, 19, 909-920.
[Aquino 2003b] Aquino, A.C.; Jorge, J.A.; Terenzi, H.F.; Polizeli, M.L. Studies on a thermostable alpha-amylase from the thermophilic fungus Scytalidium thermophilum (2003), Appl. Microbiol. Biotechnol., 61, 323-328 .
[Kim 2017] Kim, S.M.; Park, H.; Choi, J.I. Cloning and characterization of cold-adapted alpha-amylase from antarctic Arthrobacter agilis (2017), Appl. Biochem. Biotechnol., 181, 1048-1059 .
[Zhou 2018] Zhou, J.; Li, Z.; Zhang, H.; Wu, J.; Ye, X.; Dong, W.; Jiang, M.; Huang, Y.; Cui, Z. Novel maltogenic amylase CoMA from Corallococcus sp. strain EGB catalyzes the conversion of maltooligosaccharides and soluble starch to maltose (2018), Appl. Environ. Microbiol., 84, e00152-18 .
[Peng 2018] Peng, H.; Li, R.; Li, F.; Zhai, L.; Zhang, X.; Xiao, Y.; Gao, Y. Extensive hydrolysis of raw rice starch by a chimeric alpha-amylase engineered with alpha-amylase (AmyP) and a starch-binding domain from Cryptococcus sp. S-2 (2018), Appl. Microbiol. Biotechnol., 102, 743-750 .
[Bhanja Dey 2015] Bhanja Dey, T.; Banerjee, R. Purification, biochemical characterization and application of alpha-amylase produced by Aspergillus oryzae IFO-30103 (2015), Biocatal. Agricult. Biotechnol., 4, 83-90 .
[Abdulaal 2018] Abdulaal, W.H. Purification and characterization of alpha-amylase from Trichoderma pseudokoningii (2018), BMC Biochem., 19, 4 .
[Wang 2019] Wang, Y.C.; Zhao, N.; Ma, J.W.; Liu, J.; Yan, Q.J.; Jiang, Z.Q. High-level expression of a novel alpha-amylase from Thermomyces dupontii in Pichia pastoris and its application in maltose syrup production (2019), Int. J. Biol. Macromol., 127, 683-692 .
[Jung 2019] Jung, J.H.; An, Y.K.; Son, S.Y.; Jeong, S.Y.; Seo, D.H.; Kim, M.K.; Park, C.S. Characterization of a novel extracellular alpha-amylase from Ruminococcus bromii ATCC 27255 with neopullulanase-like activity (2019), Int. J. Biol. Macromol., 130, 605-614 .
[Homaei 2016] Homaei, A.; Ghanbarzadeh, M.; Monsef, F. Biochemical features and kinetic properties of alpha-amylases from marine organisms (2016), Int. J. Biol. Macromol., 83, 306-314 .
[Lee 2016] Lee, H.W.; Jeon, H.Y.; Choi, H.J.; Kim, N.R.; Choung, W.J.; Koo, Y.S.; Ko, D.S.; You, S.; Shim, J.H. Characterization and application of BiLA, a psychrophilic alpha-amylase from Bifidobacterium longum (2016), J. Agric. Food Chem., 64, 2709-2718 .
[Parashar 2016] Parashar, D.; Satyanarayana, T. A chimeric alpha-amylase engineered from Bacillus acidicola and Geobacillus thermoleovorans with improved thermostability and catalytic efficiency (2016), J. Ind. Microbiol. Biotechnol., 43, 473-484 .
[Emampour 2015] Emampour, M.; Noghabi, K.; Zahiri, H. Molecular cloning and biochemical characterization of a novel cold-adapted alpha-amylase with multiple extremozyme characteristics (2015), J. Mol. Catal. B, 111, 79-86 .
[Jiang 2015] Jiang, T.; Cai, M.; Huang, M.; He, H.; Lu, J.; Zhou, X.; Zhang, Y. Characterization of a thermostable raw-starch hydrolyzing alpha-amylase from deep-sea thermophile Geobacillus sp. (2015), Protein Expr. Purif., 114, 15-22 .
[Xu 2018] Xu, Q.; Cao, Y.; Li, X.; Liu, L.; Qin, S.; Wang, Y.; Cao, Y.; Xu, H.; Qiao, D. Purification and characterization of a novel intracellular alpha-amylase with a wide variety of substrates hydrolysis and transglycosylation activity from Paenibacillus sp. SSG-1 (2018), Protein Expr. Purif., 144, 62-70 .